# mmu-miR-27a-3p

Organism: Homo sapiens
Source: miRTarBase
Content: experimentally tested microRNA to target interactions; genes are those of the organism named

Repressed targets with strong evidence (1):
- CDH5 (cadherin 5): ChIP-seq, Immunofluorescence, Immunohistochemistry, Luciferase reporter assay, Microarray, qRT-PCR, Western blot (site AUUAAACUUUGAAGCAACUGUGA, AUUAAACUUUGUCGUUGACACUA); PMID 26980408
